Organism: Homo sapiens

Regulation collected from pathway and interaction resources:
- Signalling regulators without a cited paper, each activates [this gene product]: CALM1, CALM2, CALM3, CALML3, CALML5, CALML6 [Wang]
- Signalling regulators without a cited paper, each inhibits [this gene product]: PAK1, PAK2, PAK3, PAK4, PAK5, PAK6 [Wang]

Intercellular roles and location: intracellular, receptor
NetPath pathways: Alpha6 Beta4 Integrin

Target: MYLK3
Identifier: Q32MK0
Protein name: Myosin light chain kinase 3